RHEA:10132: benzoate--CoA ligase

Enzyme classification: EC 6.2.1.25, benzoate--CoA ligase
Equation: benzoate + ATP + CoA = benzoyl-CoA + AMP + diphosphate
Left side:
- benzoate: CHEBI:16150; formula C7H5O2, charge -1; SMILES O=C([O-])c1ccccc1
- ATP [ATP(4−)]: CHEBI:30616; formula C10H12N5O13P3, charge -4; SMILES Nc1ncnc2c1ncn2[C@@H]1O[C@H](COP(=O)([O-])OP(=O)([O-])OP(=O)([O-])[O-])[C@@H](O)[C@H]1O
- CoA [coenzyme A(4−)]: CHEBI:57287; formula C21H32N7O16P3S, charge -4; SMILES CC(C)(COP(=O)([O-])OP(=O)([O-])OC[C@H]1O[C@@H](n2cnc3c(N)ncnc32)[C@H](O)[C@@H]1OP(=O)([O-])[O-])[C@@H](O)C(=O)NCCC(=O)NCCS
Right side:
- benzoyl-CoA [benzoyl-CoA(4−)]: CHEBI:57369; formula C28H36N7O17P3S, charge -4; SMILES CC(C)(COP(=O)([O-])OP(=O)([O-])OC[C@H]1O[C@@H](n2cnc3c(N)ncnc32)[C@H](O)[C@@H]1OP(=O)([O-])[O-])[C@@H](O)C(=O)NCCC(=O)NCCSC(=O)c1ccccc1
- AMP [adenosine 5'-monophosphate(2−)]: CHEBI:456215; formula C10H12N5O7P, charge -2; SMILES Nc1ncnc2c1ncn2[C@@H]1O[C@H](COP(=O)([O-])[O-])[C@@H](O)[C@H]1O
- diphosphate [diphosphate(3−)]: CHEBI:33019; formula HO7P2, charge -3; SMILES O=P([O-])([O-])OP(=O)([O-])O
Reaction SMILES (left to right): O=C([O-])C1=CC=CC=C1.NC1=NC=NC2=C1N=CN2[C@@H]1O[C@H](COP(=O)([O-])OP(=O)([O-])OP(=O)([O-])[O-])[C@@H](O)[C@H]1O.CC(C)(COP(=O)([O-])OP(=O)([O-])OC[C@H]1O[C@@H](N2C=NC3=C2N=CN=C3N)[C@H](O)[C@@H]1OP(=O)([O-])[O-])[C@@H](O)C(=O)NCCC(=O)NCCS>>CC(C)(COP(=O)([O-])OP(=O)([O-])OC[C@H]1O[C@@H](N2C=NC3=C2N=CN=C3N)[C@H](O)[C@@H]1OP(=O)([O-])[O-])[C@@H](O)C(=O)NCCC(=O)NCCSC(=O)C1=CC=CC=C1.NC1=NC=NC2=C1N=CN2[C@@H]1O[C@H](COP(=O)([O-])[O-])[C@@H](O)[C@H]1O.O=P([O-])([O-])OP(=O)([O-])O
Status: approved, chemically balanced.
Gene Ontology function: GO:0018858 benzoate-CoA ligase activity
Cross-references: MetaCyc BENZOATE--COA-LIGASE-RXN; Reactome R-HSA-159443.3; KEGG R01422
Comment: Mutli-step reaction: RHEA:69803 and RHEA:69807
Specific form of: a carboxylate + ATP + CoA = an acyl-CoA + AMP + diphosphate (RHEA:24336)

Enzymes curated in Swiss-Prot (11 proteins, 8 organisms):
- Arabidopsis thaliana (Mouse-ear cress): AAE20, Benzoate--CoA ligase, peroxisomal (Q9SS01; experimental; PMID:17651367)
- Bos taurus (Bovine): ACSM1, Acyl-coenzyme A synthetase ACSM1, mitochondrial (Q9BEA2; physiological direction left-to-right; experimental; PMID:10561077)
- Homo sapiens (Human): ACSM1, Acyl-coenzyme A synthetase ACSM1, mitochondrial (Q08AH1; physiological direction left-to-right; experimental; PMID:10434065); ACSM2A, Acyl-coenzyme A synthetase ACSM2A, mitochondrial (Q08AH3; physiological direction left-to-right; by similarity); ACSM2B, Acyl-coenzyme A synthetase ACSM2B, mitochondrial (Q68CK6; physiological direction left-to-right; experimental; PMID:10434065, PMID:12616642)
- Mus musculus (Mouse): Acsm2, Acyl-coenzyme A synthetase ACSM2, mitochondrial (Q8K0L3; physiological direction left-to-right; by similarity); Acsm1, Acyl-coenzyme A synthetase ACSM1, mitochondrial (Q91VA0; physiological direction left-to-right; experimental; PMID:11470804, PMID:12709059)
- Petunia hybrida (Petunia): 4CL1, 4-coumarate:CoA ligase 1 (I3PB37; physiological direction left-to-right; experimental; PMID:22649270)
- Rhodopseudomonas palustris (strain ATCC BAA-98 / CGA009): hbaA, 4-hydroxybenzoate--CoA/benzoate--CoA ligase (Q53005; experimental; PMID:8300518)
- Rattus norvegicus (Rat): Acsm2, Acyl-coenzyme A synthetase ACSM2, mitochondrial (O70490; physiological direction left-to-right; by similarity)
- Thauera aromatica: bclA, Benzoate--CoA ligase (Q8GQN9)

Literature: PMID:15068371, PMID:12897012, PMID:12616642, PMID:10434065, PMID:8300518, PMID:12709059, PMID:17651367, PMID:34260306
